EC 1.1.99.35: soluble quinoprotein glucose dehydrogenase (BRENDA) (part 2 of 2)
Reaction: D-glucose + acceptor = D-glucono-1,5-lactone + reduced acceptor

Olsthoorn, A.J.J.; Otsuki, T.; Duine, J.A. Ca2+ and its substitutes have two different binding sites and roles in soluble, quinoprotein (pyrroloquinoline-quinone-containing) glucose dehydrogenase (1997), Eur. J. Biochem., 247, 659-665.
Organisms: Acinetobacter calcoaceticus
Metals and ions: Ca2+ (study on interconversions of different enzyme species from monomeric apoenzyme to fully reconstituted enzyme, e.g. consisting of dimer with one firmly bound Ca2+ ion, dimer with two PQQ and two extra Ca2+ ions, or substitutes for Ca2+. Dimers consisting of two monomers with one firmly bound Ca2+ ion and dimers consisting of two monomers with one firmly bound Ca2+ ion and with two PQQ and two extra Ca2+ ions are very stable enzyme species regarding monomerization and inactivation by chelator, respectively, the bound Ca2+ being locked up in such a way that it is not accessible to chelator. The two Ca2+ ions required for activation of dimers consisting of two monomers with one firmly bound Ca2+ ion and with two PQQ, are even more firmly bound than the two required for dimerization of monomers and anchoring of PQQ)

Olsthoorn, A.J.J.; Otsuki, T.; Duine, J.A. Negative cooperativity in the steady-state kinetics of sugar oxidation by soluble quinoprotein glucose dehydrogenase from Acinetobacter calcoaceticus (1998), Eur. J. Biochem., 255, 255-261.
Organisms: Acinetobacter calcoaceticus
Reaction and mechanism: D-glucose + acceptor = D-glucono-1,5-lactone + reduced acceptor (ping-pong behaviour and double-substrate inhibition)
Substrates and products: D-galactose + oxidized N-methylphenazonium methyl sulfate -> D-galactono-1,5-lactone + reduced N-methylphenazonium methyl sulfate; D-glucose + oxidized N-methylphenazonium methyl sulfate -> D-glucono-1,5-lactone + reduced N-methylphenazonium methyl sulfate; D-xylose + oxidized N-methylphenazonium methyl sulfate -> D-xylono-1,5-lactone + reduced N-methylphenazonium methyl sulfate; lactose + oxidized N-methylphenazonium methyl sulfate -> 4-O-beta-D-galactopyranosyl-D-glucono-1,5-lactone + reduced N-methylphenazonium methyl sulfate
Metals and ions: Ca2+ (substituting the Ca2+ involved in activation of pyrroloquinoline quinone in soluble GDH by Sr2+ affects the cooperativity effect but not the two turnover rates of the hybrid enzyme for glucose); Sr2+ (substituting the Ca2+ involved in activation of pyrroloquinoline quinone in soluble GDH by Sr2+ affects the cooperativity effect but not the two turnover rates of the hybrid enzyme for glucose)
Inhibitors (-): D-glucose; lactose
Ki: 61 mM for lactose (pH 7.0, 20°C); 92 mM for D-glucose (pH 7.0, 20°C); 156 mM for D-glucose (enzyme containing Sr2+ instead of Ca2+, pH 7.0, 20°C)
KM: under conditions that avoid its masking by sugar-substrate inhibition as much as possible, negative kinetic cooperativity with respect to sugar substrate oxidation is observed. The cooperativity effect dramatically changes the performance of soluble GDH, as reflected by the V2 and K2 values for glucose in phosphate buffer being about 10-fold and 100-fold higher than the V1 and K1 values, respectively. Substituting the Ca2+ involved in activation of pyrroloquinoline quinone in soluble GDH by Sr2+ affects the cooperativity effect but not the two turnover rates of the hybrid enzyme for glucose

Schlunegger, M.P.; Gruetter, M.G.; Streiff, M.B.; Olsthoorn, A.J.J.; Duine, J.A. Crystallization and preliminary crystallographic investigations of the soluble glucose dehydrogenase from Acinetobacter calcoaceticus (1993), J. Mol. Biol., 233, 784-786.
Organisms: Acinetobacter calcoaceticus
Crystal structure: diffraction to beyond 2.1 A resolution, space group P21

Flexer, V.; Durand, F.; Tsujimura, S.; Mano, N. Efficient direct electron transfer of PQQ-glucose dehydrogenase on carbon cryogel electrodes at neutral pH (2011), Anal. Chem., 83, 5721-5727.
Organisms: Acinetobacter calcoaceticus
Protein: gdhB (P13650)
Natural substrates and products: D-glucose + acceptor -> D-glucono-1,5-lactone + reduced acceptor
Substrates and products: maltose + acceptor -> maltono-1,5-lactone + reduced acceptor
Cofactors: pyrroloquinoline quinone
Localisation: soluble
Variants: N428C (the mutant shows almost twice the maximum catalytic activity compared to the wild type)
Stability: the enzyme nonspecifically immobilized on carbon cryogel electrodes retains its enzymatic activity for D-glucose and maltose oxidation at pH 7.2 and 37°C
Names used: PQQ-glucose dehydrogenase; PQQ-sGDH; soluble PQQ-GDH

Durand, F.; Stines-Chaumeil, C.; Flexer, V.; Andre, I.; Mano, N. Designing a highly active soluble PQQ-glucose dehydrogenase for efficient glucose biosensors and biofuel cells (2010), Biochem. Biophys. Res. Commun., 402, 750-754.
Organisms: Acinetobacter calcoaceticus
Protein: gdhB (P13650)
Natural substrates and products: D-glucose + oxidized 2,6-dichlorophenolindophenol -> D-glucono-1,5-lactone + reduced 2,6-dichlorophenolindophenol
Cofactors: pyrroloquinoline quinone
KM: 43 mM for D-glucose (wild type enzyme, at pH 7.0 and 37°C); 64 mM for D-glucose (mutant enzyme N428C, at pH 7.0 and 37°C)
Variants: N428C (the catalytic efficiency is increased by 47% compared to the wild type enzyme, the mutant shows increased affinity for pyrroloquinoline quinone and is twice more active toward D-glucose and more selective toward maltose than the wild type)
Subunits: homodimer (2 * 50000, SDS-PAGE)
Molecular weight: 50000 Da (2 * 50000, SDS-PAGE)
Cloning: expressed in Escherichia coli BL21(DE3) cells
Names used: PQQ-GDH; soluble PQQ-glucose dehydrogenase

Schubart, I.; G๖bel, G.; Lisdat, F. A pyrroloquinolinequinone-dependent glucose dehydrogenase (PQQ-GDH)-electrode with direct electron transfer based on polyaniline modified carbon nanotubes for biofuel cell application (2012), Electrochim. Acta, 82, 224-232.
Organisms: Acinetobacter calcoaceticus
Natural substrates and products: D-glucose + acceptor -> D-glucono-1,5-lactone + reduced acceptor
Cofactors: pyrroloquinoline quinone
pH optimum: 6.5
Application: energy production (a (PQQ)-GDH electrode is used as an anode to convert the chemical energy of D-glucose into electrical energy by oxidation of the substrate)
Names used: PQQ-GDH; pyrroloquinolinequinone-dependent glucose dehydrogenase

Yu, Y.; Wei, P.; Zhu, X.; Huang, L.; Cai, J.; Xu, Z. High-level production of soluble pyrroloquinoline quinone-dependent glucose dehydrogenase in Escherichia coli (2012), Eng. Life Sci., 12, 574-582.
Organisms: Acinetobacter calcoaceticus, Acinetobacter calcoaceticus L.M.D. 79.41
Natural substrates and products: D-galactose + oxidized 2,6-dichlorophenolindophenol -> D-galactono-1,5-lactone + reduced 2,6-dichlorophenolindophenol (about 13% activity compared to D-glucose) [Acinetobacter calcoaceticus, Acinetobacter calcoaceticus L.M.D. 79.41]; D-glucose + oxidized 2,6-dichlorophenolindophenol -> D-glucono-1,5-lactone + reduced 2,6-dichlorophenolindophenol (100% activity) [Acinetobacter calcoaceticus, Acinetobacter calcoaceticus L.M.D. 79.41]; D-mannose + oxidized 2,6-dichlorophenolindophenol -> D-mannono-1,5-lactone + reduced 2,6-dichlorophenolindophenol (about 11% activity compared to D-glucose) [Acinetobacter calcoaceticus]; D-xylose + oxidized 2,6-dichlorophenolindophenol -> D-xylono-1,5-lactone + reduced 2,6-dichlorophenolindophenol (about 9% activity compared to D-glucose) [Acinetobacter calcoaceticus]; lactose + oxidized 2,6-dichlorophenolindophenol -> lactono-1,5-lactone + reduced 2,6-dichlorophenolindophenol (about 50% activity compared to D-glucose) [Acinetobacter calcoaceticus]; maltose + oxidized 2,6-dichlorophenolindophenol -> maltono-1,5-lactone + reduced 2,6-dichlorophenolindophenol (about 70% activity compared to D-glucose) [Acinetobacter calcoaceticus]; almost no activity with D-fructose [Acinetobacter calcoaceticus, Acinetobacter calcoaceticus L.M.D. 79.41]
Cofactors: pyrroloquinoline quinone [Acinetobacter calcoaceticus]
Specific activity: 515 µmol/min/mg (crude cell lysate, at pH 7.0 and 25°C) [Acinetobacter calcoaceticus]; 5811 µmol/min/mg (after 11.3fold purification, at pH 7.0 and 25°C) [Acinetobacter calcoaceticus]
Localisation: soluble [Acinetobacter calcoaceticus]
Source tissue: culture condition:D-glucose-grown cell [Acinetobacter calcoaceticus]
Subunits: homodimer (2 * 50000, SDS-PAGE) [Acinetobacter calcoaceticus]
Molecular weight: 50000 Da (2 * 50000, SDS-PAGE) [Acinetobacter calcoaceticus]
Thermal stability: 55 °C (the half-life of enzyme thermal inactivation at 55°C is 12.1 min) [Acinetobacter calcoaceticus]
Cloning: expressed in Escherichia coli BL21(DE3) cells [Acinetobacter calcoaceticus]
Purification: Ni-NTA affinity column chromatography [Acinetobacter calcoaceticus]
Names used: PQQGDH [Acinetobacter calcoaceticus]; soluble pyrroloquinoline quinone-dependent glucose dehydrogenase [Acinetobacter calcoaceticus]

Flexer, V.; Mano, N. Wired pyrroloquinoline quinone soluble glucose dehydrogenase enzyme electrodes operating at unprecedented low redox potential (2014), Anal. Chem., 86, 2465-2473.
Organisms: Acinetobacter calcoaceticus
Substrates and products: D-glucose + osmium polymer -> D-glucono-1,5-lactone + reduced osmium polymer
Cofactors: pyrroloquinoline quinone
Names used: PQQ-sGDH; pyrroloquinoline quinone soluble glucose dehydrogenase

Ben Farhat, M.; Fourati, A.; Chouayekh, H. Coexpression of the pyrroloquinoline quinone and glucose dehydrogenase genes from Serratia marcescens CTM 50650 conferred high mineral phosphate-solubilizing ability to Escherichia coli (2013), Appl. Biochem. Biotechnol., 170, 1738-1750.
Organisms: Serratia marcescens, Serratia marcescens CTM 50650
Substrates and products: D-glucose + 2,6-dichlorophenolindophenol -> D-glucono-1,5-lactone + reduced 2,6-dichlorophenolindophenol [Serratia marcescens, Serratia marcescens CTM 50650]; D-glucose + phenazine methosulfate -> D-glucono-1,5-lactone + reduced phenazine methosulfate [Serratia marcescens, Serratia marcescens CTM 50650]
Cofactors: pyrroloquinoline quinone [Serratia marcescens]
Cloning: expressed in Escherichia coli DH5alpha cells [Serratia marcescens]
Names used: PQQGDH [Serratia marcescens]

Stredansky, M.; Monosik, R.; Mastihuba, V.; Sturdik, E. Monitoring of PQQ-dependent glucose dehydrogenase substrate specificity for its potential use in biocatalysis and bioanalysis (2013), Appl. Biochem. Biotechnol., 171, 1032-1041.
Organisms: Acinetobacter calcoaceticus
Substrates and products: cellobiose + N-methylphenazonium methylsulfate -> cellobiono-1,5-lactone + reduced N-methylphenazonium methylsulfate; D-allose + N-methylphenazonium methylsulfate -> D-allono-1,5-lactone + reduced N-methylphenazonium methylsulfate; D-galactose + N-methylphenazonium methylsulfate -> D-galactono-1,5-lactone + reduced N-methylphenazonium methylsulfate (30% activity compared to D-glucose); D-glucose + N-methylphenazonium methylsulfate -> D-glucono-1,5-lactone + reduced N-methylphenazonium methylsulfate (100% activity); D-lyxose + N-methylphenazonium methylsulfate -> D-lyxono-1,5-lactone + reduced N-methylphenazonium methylsulfate; D-mannose + N-methylphenazonium methylsulfate -> D-mannono-1,5-lactone + reduced N-methylphenazonium methylsulfate; D-ribose + N-methylphenazonium methylsulfate -> D-ribono-1,5-lactone + reduced N-methylphenazonium methylsulfate (5% activity compared to D-glucose); D-xylose + N-methylphenazonium methylsulfate -> D-xylono-1,5-lactone + reduced N-methylphenazonium methylsulfate (14% activity compared to D-glucose); L-arabinose + N-methylphenazonium methylsulfate -> L-arabinono-1,5-lactone + reduced N-methylphenazonium methylsulfate; lactose + N-methylphenazonium methylsulfate -> lactono-1,5-lactone + reduced N-methylphenazonium methylsulfate (4% activity compared to D-glucose); maltose + N-methylphenazonium methylsulfate -> maltono-1,5-lactone + reduced N-methylphenazonium methylsulfate (12% activity compared to D-glucose); melibiose + N-methylphenazonium methylsulfate -> melibiono-1,5-lactone + reduced N-methylphenazonium methylsulfate (5% activity compared to D-glucose); no activity with D-glucosamine, L-altrose, L-lyxose, L-talose, L-mannose, D-altrose, D-arabinose, D-talose, L-xylose, L-glucose, L-galactose, L-allose, sucrose, trehalose, and raffinose
Cofactors: pyrroloquinoline quinone
kcat/KM: 0.24 mM-1 s-1 for D-Lyxose (free enzyme, pH and temperature not specified in the publication); 11 mM-1 s-1 for D-ribose (free enzyme, pH and temperature not specified in the publication); 11 mM-1 s-1 for melibiose (free enzyme, pH and temperature not specified in the publication); 46 mM-1 s-1 for D-xylose (free enzyme, pH and temperature not specified in the publication); 50 mM-1 s-1 for D-mannose (free enzyme, pH and temperature not specified in the publication); 150 mM-1 s-1 for D-galactose (free enzyme, pH and temperature not specified in the publication); 790 mM-1 s-1 for lactose (free enzyme, pH and temperature not specified in the publication); 800 mM-1 s-1 for maltose (free enzyme, pH and temperature not specified in the publication); 1080 mM-1 s-1 for cellobiose (free enzyme, pH and temperature not specified in the publication); 1450 mM-1 s-1 for L-arabinose (free enzyme, pH and temperature not specified in the publication); 1470 mM-1 s-1 for D-allose (free enzyme, pH and temperature not specified in the publication); 1700 mM-1 s-1 for D-glucose (free enzyme, pH and temperature not specified in the publication)
Names used: 2,7,9-tricarboxypyrroloquinoline quinone-dependent glucose dehydrogenase; sGDH-PQQ; soluble PQQ-dependent glucose dehydrogenase

An, R.; Moe, L.A. Regulation of pyrroloquinoline quinone-dependent glucose dehydrogenase activity in the model rhizosphere-dwelling bacterium Pseudomonas putida KT2440 (2016), Appl. Environ. Microbiol., 82, 4955-4964.
Organisms: Pseudomonas putida, Pseudomonas putida KT 2240
Substrates and products: D-glucose + 2,6-dichlorophenolindophenol -> D-glucono-1,5-lactone + reduced 2,6-dichlorophenolindophenol [Pseudomonas putida, Pseudomonas putida KT 2240]; D-glucose + phenazine methosulfate -> D-glucono-1,5-lactone + reduced phenazine methosulfate [Pseudomonas putida, Pseudomonas putida KT 2240]
Cofactors: pyrroloquinoline quinone [Pseudomonas putida]
Metals and ions: Ca2+ (0.5 mM used in assay conditions) [Pseudomonas putida]
KM: 4.91 mM for D-glucose (at pH 7.0 and 25°C) [Pseudomonas putida]
Expression: up-regulated (the gene expression level is approximately 1.5-3fold higher in the zero-soluble-phosphate condition than in high-soluble-phosphate condition. Enzyme expression is highest with D-glucose in the growth medium) [Pseudomonas putida]
Localisation: periplasm [Pseudomonas putida]
Names used: GCD [Pseudomonas putida]; GDH [Pseudomonas putida]; pyrroloquinoline quinone-dependent glucose dehydrogenase [Pseudomonas putida]

Bharwad, K.; Rajkumar, S. Modulation of PQQ-dependent glucose dehydrogenase (mGDH and sGDH) activity by succinate in phosphate solubilizing plant growth promoting Acinetobacter sp. SK2 (2020), 3 Biotech, 10, 5 .
Organisms: Acinetobacter sp.
Function: metabolism (modulation of enzyme activity (sGDH) affects glucose oxidation which shows profound impact on mineral phosphate solubilization phenotype); metabolism (possible role of enzyme (sGDH) in oxidative glucose metabolism and its succinate-mediated catabolite repression)
Expression: down-regulated (repression of the enzyme (sGDH) activity in the presence of succinate)
Localisation: soluble (soluble enzyme form sGDH)
Names used: GDHB; PQQ-dependent glucose dehydrogenase; sGDH

Stines-Chaumeil, C.; Mavre, F.; Kauffmann, B.; Mano, N.; Limoges, B. Mechanism of reconstitution/activation of the soluble PQQ-dependent glucose dehydrogenase from Acinetobacter calcoaceticus a comprehensive study (2020), ACS Omega, 5, 2015-2026 .
Organisms: Acinetobacter calcoaceticus
Protein: gdhA (P05465)
Cofactors: pyrroloquinoline quinone (reconstitution mechanism of the enzyme (sGDH) with its two cofactors, i.e., pyrroloquinoline quinone (PQQ) and Ca2+: pyrroloquinoline quinone first binds to apo-sGDH, it strongly impedes the access of Ca2+ to its enclosed position at the bottom of the enzyme binding site, thereby greatly slowing down the reconstitution rate of sGDH. The slow calcium insertion may purposely be accelerated by providing more flexibility to the Ca2+ binding loop through the specific mutation of the calcium-coordinating P248 proline residue, reducing thus the kinetic barrier to calcium ion insertion)
Metals and ions: Ca2+ (reconstitution mechanism of the enzyme (sGDH) with its two cofactors, i.e., pyrroloquinoline quinone (PQQ) and Ca2+: pyrroloquinoline quinone first binds to apo-sGDH, it strongly impedes the access of Ca2+ to its enclosed position at the bottom of the enzyme binding site, thereby greatly slowing down the reconstitution rate of sGDH. The slow calcium insertion may purposely be accelerated by providing more flexibility to the Ca2+ binding loop through the specific mutation of the calcium-coordinating P248 proline residue, reducing thus the kinetic barrier to calcium ion insertion)
Names used: soluble PQQ-dependent glucose dehydrogenase

Lisdat, F. PQQ-GDH - Structure, function and application in bioelectrochemistry (2020), Bioelectrochemistry, 134, 107496 .
Organisms: Acinetobacter calcoaceticus
Protein: gdhA (P05465)
Cofactors: pyrroloquinoline quinone
Metals and ions: Ca2+ (calcium is essential for dimerization and PQQ binding)
Function: physiological function (GDH activity plays a role in the solubilization of mineral phosphorus); physiological function (in some species the enzyme is involved in an additional route in energy transduction, in others it can be a dominating one)
Localisation: periplasm
Subunits: homodimer
Cloning: expression in Escherichia coli
Application: biofuel production (usage in biofuel cells); biotechnology (application as biosensor. Application for glucose sensing. s-GDH can be applied for the ultrasensitive detection of PQQ down to picomolar concentrations)
Names used: PQQ-GDH; s-GDH

Fusco, G.; Goebel, G.; Zanoni, R.; Bracciale, M.P.; Favero, G.; Mazzei, F.; Lisdat, F. Aqueous polythiophene electrosynthesis A new route to an efficient electrode coupling of PQQ-dependent glucose dehydrogenase for sensing and bioenergetic applications (2018), Biosens. Bioelectron., 112, 8-17 .
Organisms: Acinetobacter calcoaceticus
Protein: gdhA (P05465)
Substrates and products: D-glucose + dimethyl((6-methyl-7-((4-nitrosophenyl)amino)-1H-imidazo[1,2-b]pyrazol-1-yl)methyl)phosphine oxide -> D-glucono-1,5-lactone + reduced dimethyl((6-methyl-7-((4-nitrosophenyl)amino)-1H-imidazo[1,2-b]pyrazol-1-yl)methyl)phosphine oxide
Cofactors: pyrroloquinoline quinone
Metals and ions: Ca2+ (the holoenzyme is reconstituted by incubating the apoenzyme in 5 mM MES buffer at pH 6.5 with 1 mM CaCl2 and 0.060 mM pyrroloquinoline quinone for 3 h at room temperature in the dark)
KM: 0.74 mM for D-glucose (pH and temperature not specified in the publication)
Application: biofuel production (the pyrroloquinoline quinone/glucose dehydrogenase (PQQ-GDH) electrode can be used as bioanode within a biofuel cell. PQQ-GDH is efficiently wired by the polymer polythiophene to the multiwalled carbon nanotubes (MWCNT) electrode); diagnostics (biosensor)
Names used: soluble PQQ-dependent glucose dehydrogenase

Vaitkute, G.; Bratkovskaja, I.; Casaite, V.; Stankeviciute, J.; Meskys, R.; Tetianec, L. Electron transfer mediators for PQQ dependent soluble glucose dehydrogenase catalyzed lactose oxidation reaction (2019), Chemija, 30, 194-200 .
Organisms: Acinetobacter calcoaceticus
Protein: gdhA (P05465)
Substrates and products: lactose + 1-(N,N-dimethylamine)-4-(4-morpholine)benzene -> lactono-1,5-lactone + reduced 1-(N,N-dimethylamine)-4-(4-morpholine)benzene; lactose + N,N'-dimethyl-4,4'-azopyridinium methyl sulfate -> lactono-1,5-lactone + reduced N,N'-dimethyl-4,4'-azopyridinium methyl sulfate
Cofactors: pyrroloquinoline quinone
Inhibitors (-): lactose (the inhibition of the enzyme by substrate significantly decreases at pH 8.0)
KM: 0.0014 mM for lactose (electron transfer mediator: 1-(N,N-dimethylamine)-4-(4-morpholine)benzene, pH 8.0, temperature not specified in the publication); 0.0018 mM for lactose (electron transfer mediator: 1-(N,N-dimethylamine)-4-(4-morpholine)benzene, pH 7.0, temperature not specified in the publication); 0.0019 mM for lactose (electron transfer mediator: N,N'-dimethyl-4,4'-azopyridinium methyl sulfate, pH 8.0, temperature not specified in the publication); 0.0023 mM for lactose (electron transfer mediator: N,N'-dimethyl-4,4'-azopyridinium methyl sulfate, pH 7.0, temperature not specified in the publication)
kcat: 710 s-1 for lactose (electron transfer mediator: N,N'-dimethyl-4,4'-azopyridinium methyl sulfate, pH 8.0, temperature not specified in the publication); 830 s-1 for lactose (electron transfer mediator: 1-(N,N-dimethylamine)-4-(4-morpholine)benzene, pH 8.0, temperature not specified in the publication); 1100 s-1 for lactose (electron transfer mediator: N,N'-dimethyl-4,4'-azopyridinium methyl sulfate, pH 7.0, temperature not specified in the publication); 1600 s-1 for lactose (electron transfer mediator: 1-(N,N-dimethylamine)-4-(4-morpholine)benzene, pH 7.0, temperature not specified in the publication)
Names used: PQQ dependent soluble glucose dehydrogenase; PQQ-sGDH